Kinetic measurements of one enzymatic reaction
Pseudomonas sp.: 1-carboxybiuret hydrolase (EC 3.5.1.131), atzG (A0A384E126), atzE (Q936X3), atzE (Q936X3). Source: An unexpected vestigial protein complex reveals the evolutionary origins of an s-triazine catabolic enzyme (PMID 29523689).
  - forward direction; rate law Michaelis-Menten; recombinant; concentration(unknown compound) 1.2e-08 M, kcat/Km(1-Nitrobiuret) 1.2e+04 M^-1 s^-1, concentration(1-Nitrobiuret) 0 to 0.0025 M, Km(1-Nitrobiuret) 0.000785 ± 0.000217 M, kcat 9.4 ± 3.3 s^-1

Reaction: H2O + 1-Nitrobiuret <-> NH3 + 1-Carboxynitrourea (SABIO-RK)